One subsystem of Koduru2022 - Lactobacillus plantarum JDM1 (BioModels MODEL2210190007), a genome-scale metabolic model of Lactiplantibacillus plantarum JDM1: 3 reactions.

1. DNA synthesis, LPL specific
   1.37 ATP + 0.28 dATP + 0.22 dCTP + 0.22 dGTP + 0.28 dTTP + 1.37 H2O -> 0.01 DNA, LPL specific + 1.37 ADP + 1.37 H+ + 1.37 Phosphate + Diphosphate  (cytosol)

2. protein synthesis_LPL belonging to biomass version 6.0
   0.125 L-Alanyl-tRNA(Ala) + 0.04 L-Arginyl-tRNA(Arg) + 0.06 L-Asparaginyl-tRNA(Asn) + 0.06 L-Aspartyl-tRNA(Asp) + 0.306 ATP + 0.011 L-Cysteinyl-tRNA(Cys) + 0.083 L-Glutaminyl-tRNA(Gln) + 0.023 L-Glutamyl-tRNA(Glu) + 0.084 Glycyl-tRNA(Gly) + 2 GTP + 2.306 H2O + 0.017 L-Histidyl-tRNA(His) + 0.043 L-Isoleucyl-tRNA(Ile) + 0.078 L-Leucyl-tRNA(Leu) + 0.066 L-Lysine-tRNA (Lys) + 0.022 L-Methionyl-tRNA (Met) + 0.034 L-Phenylalanyl-tRNA(Phe) + 0.04 L-Prolyl-tRNA(Pro) + 0.056 L-Seryl-tRNA(Ser) + 0.064 L-Threonyl-tRNA(Thr) + 0.006 L-Tryptophanyl-tRNA(Trp) + 0.028 L-Tyrosyl-tRNA(Tyr) + 0.06 L-Valyl-tRNA(Val) -> 0.001 L. plantarum-specific protein composition for biomass version 6.0 + 0.306 ADP + 2 GDP + 2.306 H+ + 2.306 Phosphate + 0.125 tRNA(Ala) + 0.04 tRNA(Arg) + 0.06 tRNA(Asn) + 0.06 tRNA(Asp) + 0.011 tRNA(Cys) + 0.106 tRNA (Glu) + 0.084 tRNA(Gly) + 0.017 tRNA(His) + 0.043 tRNA(Ile) + 0.078 tRNA(Leu) + 0.066 tRNA(Lys) + 0.022 tRNA(Met) + 0.034 tRNA(Phe) + 0.04 tRNA(Pro) + 0.056 tRNA(Ser) + 0.064 tRNA(Thr) + 0.006 tRNA(Trp) + 0.028 tRNA(Tyr) + 0.06 tRNA(Val)  (cytosol)

3. RNA synthesis, L.plantarum specific
   0.66 ATP + 0.2 CTP + 0.32 GTP + 0.4 H2O + 0.22 UTP -> 0.01 RNA, LPL specific + 0.4 ADP + 0.4 H+ + 0.4 Phosphate + Diphosphate  (cytosol)

Subsystem: Biomass synthesis